Possible Caenorhabditis elegans genes, matched automatically to the figure's text: daf-2, akt-1, akt-2, ets-4, elt-3, daf-16
Possible Homo sapiens genes, matched automatically to the figure's text: IGF1, AKT1, AKT2

Caption: ETS-4 functions in parallel to the insulin/IGF-1 signaling pathway (blue) to modulate a set of downstream targets (red circle). ets-4 may function upstream of (dotted line) or in parallel (solid line) to antagonize daf-16 function in longevity regulation. ETS-4-regulated gene set overlaps with that of the insulin/IGF-1 signaling pathway acting through DAF-16 (blue circle) as well as that of ELT-3 (green circle), which directs the age-regulation of a majority of genes that change expression with age.
Paper: ETS-4 Is a Transcriptional Regulator of Life Span in Caenorhabditis elegans . Bargavi Thyagarajan, et al. PLoS Genet. 2010 Sep;6(9):e1001125. PMC2940738, F7
Pathway figure: ETS-4 Is a Transcriptional Regulator of Life Span in Caenorhabditis elegans
